UMP biosynthesis via de novo pathway in Saccharolobus islandicus (strain M.16.27) (Sulfolobus islandicus)

Class: Pyrimidine metabolism

Sub-pathway: (S)-dihydroorotate from bicarbonate
Step 1 of 3: Carbamoyl phosphate synthase large chain, gene carB (M1627_1608), UniProt C3N664, EC 6.3.4.16, 6.3.5.5
  hydrogencarbonate + L-glutamine + 2 ATP + H2O = carbamoyl phosphate + L-glutamate + 2 ADP + phosphate + 2 H(+) [RHEA:18633]
  hydrogencarbonate + NH4(+) + 2 ATP = carbamoyl phosphate + 2 ADP + phosphate + 2 H(+) [RHEA:18029]
  Cofactors: Mg(2+), Mn(2+)
  Function: Large subunit of the glutamine-dependent carbamoyl phosphate synthetase (CPSase). CPSase catalyzes the formation of carbamoyl phosphate from the ammonia moiety of glutamine, carbonate, and phosphate donated by ATP, constituting the first step of 2 biosynthetic pathways, one leading to arginine and/or urea and the other to pyrimidine nucleotides. The large subunit (synthetase) binds the substrates ammonia (free or transferred from glutamine from the small subunit), hydrogencarbonate and ATP and carries out an ATP-coupled ligase reaction, activating hydrogencarbonate by forming carboxy phosphate which reacts with ammonia to form carbamoyl phosphate.
  Evidence for the pathway: by sequence model
Step 2 of 3: Aspartate carbamoyltransferase catalytic subunit, gene pyrB (M1627_1633), UniProt C3N688, EC 2.1.3.2
  carbamoyl phosphate + L-aspartate = N-carbamoyl-L-aspartate + phosphate + H(+) [RHEA:20013]
  Function: Catalyzes the condensation of carbamoyl phosphate and aspartate to form carbamoyl aspartate and inorganic phosphate, the committed step in the de novo pyrimidine nucleotide biosynthesis pathway.
  Evidence for the pathway: by sequence model
